Reaction: UDPglucuronate + Luteolin 7-O-beta-D-diglucuronide <-> UDP + Luteolin 7-O-[beta-D-glucuronosyl-(1->2)-beta-D-glucuronide]-4'-O-beta-D-glucuronide (SABIO-RK)